Pathway: peptidoglycan recycling
Organism: Coxiella burnetii (strain RSA 493 / Nine Mile phase I)

Class: Cell wall biogenesis

Member: Anhydro-N-acetylmuramic acid kinase, gene anmK (CBU_0179), UniProt Q83EX9, EC 2.7.1.170
  1,6-anhydro-N-acetyl-beta-muramate + ATP + H2O = N-acetyl-D-muramate 6-phosphate + ADP + H(+) [RHEA:24952]
  Evidence for the pathway: by sequence model
